CDC11 (SGD:S000003837)
GO-CAM causal activity model. Organism: Saccharomyces cerevisiae S288C.

Annotated activities:
- CDC11 has GTP binding [PMID 12665577]
- CDC11 acts in mitotic cytokinesis [PMID 4950437]
- CDC11 acts in protein localization to bud neck (input BNI5) [PMID 25971666]
- CDC11 acts in positive regulation of protein phosphorylation [PMID 14527412]
- CDC11 acts in protein localization to bud neck (input MYO1) [PMID 25971666]
- CDC11 has phosphatidylinositol-4-phosphate binding [PMID 12665577]
- CDC11 has phosphatidylinositol-5-phosphate binding [PMID 12665577]
- CDC11 has structural constituent of cytoskeleton [PMID 29321251]
Other statements:
- CDC11 (located in ascospore wall) [PMID 8636217]
- CDC11 (located in cellular bud neck septin ring) [PMID 1934633]
- CDC11 (located in cellular bud neck) [PMID 26928762]
- CDC11 (located in cytoplasmic microtubule) [PMID 18826657]
- CDC11 (located in mating projection base) [PMID 8791410]
- CDC11 (located in mating projection tip) [PMID 19053807]
- CDC11 (located in meiotic spindle) [PMID 18826657]
- CDC11 (located in prospore membrane) [PMID 24390141]
- CDC11 (located in septin filament array) [PMID 15282341]
- CDC11 (located in spindle microtubule) [PMID 18826657]
- CDC11 (part of septin complex) [PMID 9813094]